Chloride intracellular channel protein 1 (gene CLIC1, UniProt Q5E9B7, BMDBP01861)

Organism: Bos taurus
Type: enzyme
EC: 1.8.-.-, 1.8.5.1
General function: Posttranslational modification, protein turnover, chaperones
Specific function: Can insert into membranes and form chloride ion channels. Channel activity depends on the pH. Membrane insertion seems to be redox-regulated and may occur only under oxydizing conditions (By similarity).

Associated metabolites:
Chlorine